Pathway figure: Scheme of the biosynthetic pathway of myo-inositol and the metabolic regulation strategy in Synechocystis
Paper: Light-Driven Biosynthesis of myo-Inositol Directly From CO2 in Synechocystis sp. PCC 6803. Xiaoshuai Wang, et al. Front Microbiol. 2020;11:566117. PMC7550737, F1

Caption: Scheme of the biosynthetic pathway of myo-inositol and the metabolic regulation strategy in Synechocystis. The genetic modifications made in this study were highlighted. The conversion of glucose-6-phosphate (G-6-P) to myo-inositol (MI) was catalyzed by inositol-1-phosphate synthase (INO1) and myo-inositol-1-monophosphatase (Sll1329 and Sll1383). The phosphoglucose isomerase (Pgi), phosphofructokinase (PfkA), and glucose-6-phosphate dehydrogenase (Zwf) were downregulated by a small RNA tool to direct G-6-P to MI biosynthesis.
